Organism: Bacillus subtilis 168
Source: SubtiWiki

Genes in order:
1. yurZ (BSU_32720): unknown
2. yuzK (BSU_32719): unknown

Operon: yurZ to yuzK operon
